Target: PDZK1
Organism: Homo sapiens
Identifier: Q5T2W1
Protein name: Na(+)/H(+) exchange regulatory cofactor NHE-RF3

Regulation collected from pathway and interaction resources:
BCR (Breakpoint cluster region protein) acts on PDZK1 [HINT, IntAct, PhosphoPoint, SPIKE; PMID 15494376, 33961781]
PRKACA (cAMP-dependent protein kinase catalytic subunit alpha) acts on PDZK1 [PhosphoSite; PMID 21653824]
Signalling regulators without a cited paper, each activates PDZK1: ESR1 [Wang]
AR (Androgen receptor) regulates transcription of PDZK1 [HTRIdb; PMID 20610535]
E2F4 (Transcription factor E2F4) regulates transcription of PDZK1 [HTRIdb; PMID 17531812]
ESR1 (Estrogen receptor) regulates transcription of PDZK1 [HOCOMOCO, HTRIdb, PAZAR, DoRothEA confidence C; PMID 18414489]
FOXP3 (Forkhead box protein P3) regulates transcription of PDZK1 [HTRIdb; PMID 20554955]
PPARA (Peroxisome proliferator-activated receptor alpha) induces transcription of PDZK1 [ExTRI, GEREDB, NTNU.Curated; PMID 18955051]
Phosphorylation at Ser505 by PRKACA [PhosphoSite]
Binding partners, no direction known: ABCC2 [BioGRID, HINT, HPRD; PMID 10496535, 21059598, 12615054]; ACE2 [HINT, IntAct; PMID 33436498, 34189428, 34835087, 888800000366]; AKAP10 [HINT, HPRD, LMPID, Lit-BM-17, SPIKE; PMID 14531806, 25348485, 16189514]; CFTR [DOMINO, HINT, HPRD, IntAct, SPIKE; PMID 12471024, 11051556, 12615054, 15553237]; GFAP [HPRD, IntAct, SPIKE; PMID 16189514, 32814053]; GREB1 [Cui2007, Wang]; HSPB1 [Cui2007, Wang]; PDZK1IP1 [HINT, HPRD, Lit-BM-17; PMID 12754212, 12837682, 14531806, 9461128]; PEX5 [HPRD, SPIKE; PMID 16189514]; SCARB1 [BioGRID, HPRD, SPIKE; PMID 12119305, 10829064, 14551195, 16189514]; SLC15A2 [HINT, HPRD; PMID 15553237, 30220543]; SLC22A11 [HINT, HPRD; PMID 15553237, 16236806]; SLC22A12 [HPRD, Lit-BM-17; PMID 14531806]; SLC22A4 [HINT, HPRD, Lit-BM-17; PMID 14531806, 15553237]; SLC22A5 [HINT, HPRD; PMID 15523054, 15553237, 33961781]; SLC26A6 [HINT, HPRD; PMID 14531806, 30126976]; SSTR5 [HPRD, InnateDB; PMID 16012170]

Intercellular roles and location: intracellular, plasma membrane